Equation: (R)-mevalonate + 2 NADP(+) + CoA = (3S)-3-hydroxy-3-methylglutaryl-CoA + 2 NADPH + 2 H(+)
Participants:
- (R)-mevalonate: CHEBI:36464; formula C6H11O4, charge -1; SMILES C[C@@](O)(CCO)CC(=O)[O-]
- CoA [coenzyme A(4−)]: CHEBI:57287; formula C21H32N7O16P3S, charge -4; SMILES CC(C)(COP(=O)([O-])OP(=O)([O-])OC[C@H]1O[C@@H](n2cnc3c(N)ncnc32)[C@H](O)[C@@H]1OP(=O)([O-])[O-])[C@@H](O)C(=O)NCCC(=O)NCCS
- 2 x NADP(+) [NADP(3−)]: CHEBI:58349; formula C21H25N7O17P3, charge -3; SMILES NC(=O)c1ccc[n+]([C@@H]2O[C@H](COP(=O)([O-])OP(=O)([O-])OC[C@H]3O[C@@H](n4cnc5c(N)ncnc54)[C@H](OP(=O)([O-])[O-])[C@@H]3O)[C@@H](O)[C@H]2O)c1
- (3S)-3-hydroxy-3-methylglutaryl-CoA [(3S)-3-hydroxy-3-methylglutaryl-CoA(5−)]: CHEBI:43074; formula C27H39N7O20P3S, charge -5; SMILES CC(C)(COP(=O)([O-])OP(=O)([O-])OC[C@H]1O[C@@H](n2cnc3c(N)ncnc32)[C@H](O)[C@@H]1OP(=O)([O-])[O-])[C@@H](O)C(=O)NCCC(=O)NCCSC(=O)C[C@@](C)(O)CC(=O)[O-]
- 2 x NADPH [NADPH(4−)]: CHEBI:57783; formula C21H26N7O17P3, charge -4; SMILES NC(=O)C1=CN([C@@H]2O[C@H](COP(=O)([O-])OP(=O)([O-])OC[C@H]3O[C@@H](n4cnc5c(N)ncnc54)[C@H](OP(=O)([O-])[O-])[C@@H]3O)[C@@H](O)[C@H]2O)C=CC1
- 2 x H(+) [hydron]: CHEBI:15378; formula H, charge 1; SMILES [H+]
Reaction SMILES (left to right): C[C@@](O)(CCO)CC(=O)[O-].NC(=O)C1=CC=C[N+]([C@@H]2O[C@H](COP(=O)([O-])OP(=O)([O-])OC[C@H]3O[C@@H](N4C=NC5=C4N=CN=C5N)[C@H](OP(=O)([O-])[O-])[C@@H]3O)[C@@H](O)[C@H]2O)=C1.NC(=O)C1=CC=C[N+]([C@@H]2O[C@H](COP(=O)([O-])OP(=O)([O-])OC[C@H]3O[C@@H](N4C=NC5=C4N=CN=C5N)[C@H](OP(=O)([O-])[O-])[C@@H]3O)[C@@H](O)[C@H]2O)=C1.CC(C)(COP(=O)([O-])OP(=O)([O-])OC[C@H]1O[C@@H](N2C=NC3=C2N=CN=C3N)[C@H](O)[C@@H]1OP(=O)([O-])[O-])[C@@H](O)C(=O)NCCC(=O)NCCS>>CC(C)(COP(=O)([O-])OP(=O)([O-])OC[C@H]1O[C@@H](N2C=NC3=C2N=CN=C3N)[C@H](O)[C@@H]1OP(=O)([O-])[O-])[C@@H](O)C(=O)NCCC(=O)NCCSC(=O)C[C@@](C)(O)CC(=O)[O-].NC(=O)C1=CN([C@@H]2O[C@H](COP(=O)([O-])OP(=O)([O-])OC[C@H]3O[C@@H](N4C=NC5=C4N=CN=C5N)[C@H](OP(=O)([O-])[O-])[C@@H]3O)[C@@H](O)[C@H]2O)C=CC1.NC(=O)C1=CN([C@@H]2O[C@H](COP(=O)([O-])OP(=O)([O-])OC[C@H]3O[C@@H](N4C=NC5=C4N=CN=C5N)[C@H](OP(=O)([O-])[O-])[C@@H]3O)[C@@H](O)[C@H]2O)C=CC1.[H+].[H+]
Status: approved, chemically balanced.

Enzymes curated in Swiss-Prot (67 proteins, 54 organisms):
- Halobacterium salinarum (strain ATCC 29341 / DSM 671 / R1): hmgA (B0R6J9; experimental; PMID:3633268)
- Haloferax volcanii (strain ATCC 29605 / DSM 3757 / JCM 8879 / NBRC 14742 / NCIMB 2012 / VKM B-1768 / DS2) (Halobacterium volcanii): hmgA (Q59468; experimental; PMID:8550415)
- Homo sapiens (Human): HMGCR (P04035; physiological direction right-to-left; experimental; PMID:21357570, PMID:2991281, PMID:36745799, PMID:6995544)
- Mesocricetus auratus (Golden hamster): HMGCR (P09610; physiological direction right-to-left; experimental; PMID:8288583, PMID:8473286)
- Mus musculus (Mouse): Hmgcr (Q01237; physiological direction right-to-left; experimental; PMID:16100574)
- Rattus norvegicus (Rat): Hmgcr (P51639; physiological direction right-to-left; experimental; PMID:4019513)
- Saccharomyces cerevisiae (strain ATCC 204508 / S288c) (Baker's yeast): HMG1 (P12683; physiological direction right-to-left; experimental; PMID:3526336); HMG2 (P12684; physiological direction right-to-left; experimental; PMID:3526336)
- Williopsis jadinii (Torula yeast) (Cyberlindnera jadinii): HMG (O74164; experimental; PMID:9647847)
- Aeropyrum pernix (strain ATCC 700893 / DSM 11879 / JCM 9820 / NBRC 100138 / K1): hmgA (Q9YAS4)
- Agrotis ipsilon (Black cutworm moth): HMGR (O76819; by sequence model)
- Arabidopsis thaliana (Mouse-ear cress): HMG1 (P14891; by sequence model); HMG2 (P43256; by sequence model)
- Archaeoglobus fulgidus (strain ATCC 49558 / DSM 4304 / JCM 9628 / NBRC 100126 / VC-16): hmgA (O28538; by sequence model)
- Aspergillus fumigatus (strain ATCC MYA-4609 / CBS 101355 / FGSC A1100 / Af293) (Neosartorya fumigata): hmg1 (Q4WHZ1; physiological direction right-to-left; curator inference; PMID:22106303); hmg2 (Q4WSY2; physiological direction right-to-left; curator inference; PMID:16110826)
- Aspergillus nidulans (strain FGSC A4 / ATCC 38163 / CBS 112.46 / NRRL 194 / M139) (Emericella nidulans): AN1593 (C8VN86; by sequence model)
- Aspergillus terreus: (Q9Y7D2; by sequence model)
- Aspergillus terreus (strain NIH 2624 / FGSC A1156): ATEG_09965 (Q0C8L9; by sequence model)
- Blattella germanica (German cockroach) (Blatta germanica): (P54960; by sequence model)
- Bos taurus (Bovine): HMGCR (A7Z064; physiological direction right-to-left; by similarity)
- Camptotheca acuminata (Happy tree): (P48021; by sequence model)
- Candida albicans (strain SC5314 / ATCC MYA-2876) (Yeast): HMG1 (A0A1D8PD39; physiological direction left-to-right; curator inference; PMID:14653518)
- Cannabis sativa (Hemp) (Marijuana): HMGR1 (A0A7J6H013; physiological direction right-to-left; by sequence model); HMGR2 (A0A803NI27; physiological direction right-to-left; by sequence model)
- Capsicum annuum (Capsicum pepper): HMGR2 (Q9XEL8; by sequence model)
- Catharanthus roseus (Madagascar periwinkle) (Vinca rosea): HMGR (Q03163; by sequence model)
- Cricetulus griseus (Chinese hamster) (Cricetulus barabensis griseus): HMGCR (P00347; physiological direction right-to-left; by similarity)
- Dictyostelium discoideum (Social amoeba): hmgA (P34135; by sequence model); hmgB (P34136; by sequence model)
- Drosophila melanogaster (Fruit fly): Hmgcr (P14773; by sequence model)
- Fusarium fujikuroi (Bakanae and foot rot disease fungus) (Gibberella fujikuroi): HMGR (P0CT44; by sequence model)
- Ganoderma lucidum (Ling zhi medicinal fungus) (Bracket fungus): (B2KX91; curator inference; PMID:18460810)
- Gibberella fujikuroi (strain CBS 195.34 / IMI 58289 / NRRL A-6831) (Bakanae and foot rot disease fungus) (Fusarium fujikuroi): HMGR (S0DQM8; by sequence model)
- Gibberella zeae (strain ATCC MYA-4620 / CBS 123657 / FGSC 9075 / NRRL 31084 / PH-1) (Wheat head blight fungus) (Fusarium graminearum): HMG1 (I1RXX1; physiological direction right-to-left; curator inference; PMID:30874562)
- Gossypium hirsutum (Upland cotton) (Gossypium mexicanum): HMG1 (O64966; by sequence model); HMG2 (O64967; by sequence model)
- Hevea brasiliensis (Para rubber tree) (Siphonia brasiliensis): HMGR1 (P29057; by sequence model); HMGR2 (P29058; by sequence model); HMGR3 (Q00583; by sequence model)
- Methanocaldococcus jannaschii (strain ATCC 43067 / DSM 2661 / JAL-1 / JCM 10045 / NBRC 100440) (Methanococcus jannaschii): hmgA (Q58116)
- Methanothermobacter thermautotrophicus (strain ATCC 29096 / DSM 1053 / JCM 10044 / NBRC 100330 / Delta H) (Methanobacterium thermoautotrophicum): hmgA (O26662)
- Monascus pilosus (Red mold): mokG (Q3S2U3)
- Nicotiana sylvestris (Wood tobacco) (South American tobacco): HMGR (Q01559; by sequence model)
- Oryctolagus cuniculus (Rabbit): HMGCR (Q29512; physiological direction right-to-left; by similarity)
- Oryza sativa subsp. indica (Rice): HMG1 (A2X8W3; by sequence model)
- Oryza sativa subsp. japonica (Rice): HMG1 (Q0DY59; by sequence model); HMG3 (Q9XHL5; by sequence model)
- Panax ginseng (Korean ginseng): HMGR1 (A0A0A1C3I2; by sequence model); HMGR2 (A0A0A1C930; by sequence model); HMGR2 (U5JCC6; by sequence model)
- Penicillium citrinum: mlcD (Q8J0F4)
- Phycomyces blakesleeanus (strain ATCC 8743b / DSM 1359 / FGSC 10004 / NBRC 33097 / NRRL 1555): hmgA (Q12649; curator inference)
- Pongo abelii (Sumatran orangutan) (Pongo pygmaeus abelii): HMGCR (Q5R6N3; physiological direction right-to-left; by similarity)
- Pyrococcus abyssi (strain GE5 / Orsay): hmgA (Q9V1R3)
- Pyrococcus horikoshii (strain ATCC 700860 / DSM 12428 / JCM 9974 / NBRC 100139 / OT-3): hmgA (O59469)
- Saccharolobus solfataricus (strain ATCC 35092 / DSM 1617 / JCM 11322 / P2) (Sulfolobus solfataricus): hmgA (O08424)
- Schistosoma mansoni (Blood fluke): (P16237; by sequence model)
- Schizosaccharomyces pombe (strain 972 / ATCC 24843) (Fission yeast): hmg1 (Q10283; physiological direction right-to-left; curator inference; PMID:8896278)
- Solanum lycopersicum (Tomato) (Lycopersicon esculentum): HMG2 (P48022; by sequence model)
- Solanum tuberosum (Potato): HMG1 (P48020; by sequence model); HMG2 (Q41437; by sequence model); HMG3 (Q41438; by sequence model)
- Strongylocentrotus purpuratus (Purple sea urchin): HMGCR (P16393; by sequence model)
- Sus scrofa (Pig): HMGCR (Q1W675; physiological direction right-to-left; by similarity)
- Xenopus laevis (African clawed frog): hmgcr (P20715; physiological direction right-to-left; by similarity)
- Zea mays (Maize): HMGR (O24594; by sequence model)

Literature: PMID:12773150, PMID:3633268, PMID:12621048, PMID:11914342, PMID:8550415

Enzyme classification: EC 1.1.1.34, hydroxymethylglutaryl-CoA reductase (NADPH)
Gene Ontology function: GO:0004420 hydroxymethylglutaryl-CoA reductase (NADPH) activity
Cross-references: M-CSA M0093; Reactome R-HSA-191352.5; MetaCyc 1.1.1.34-RXN; KEGG R02082
Rhea entry RHEA:15989.
